Organism: Escherichia coli (strain K12)

Member: Cysteine desulfurase IscS, gene iscS (b2530), UniProt P0A6B7, EC 2.8.1.7
  (sulfur carrier)-H + L-cysteine = (sulfur carrier)-SH + L-alanine [RHEA:43892] PMID:8663056
  Cofactors: pyridoxal 5'-phosphate
  Regulation: Treatment with N-ethylmaleimide inhibits sulfur transfer. Activated by ThiI and TusA.
  Location: Cytoplasm
  Function: Master enzyme that delivers sulfur to a number of partners involved in Fe-S cluster assembly, tRNA modification or cofactor biosynthesis. Catalyzes the removal of elemental sulfur from cysteine to produce alanine. Functions as a sulfur delivery protein for Fe-S cluster synthesis onto IscU, an Fe-S scaffold assembly protein, as well as other S acceptor proteins. Preferentially binds to disordered IscU on which the Fe-S is assembled, IscU converts to the structured state and then dissociates from IscS to transfer the Fe-S to an acceptor protein. Also functions as a selenium delivery protein in the pathway for the biosynthesis of selenophosphate. Transfers sulfur onto 'Cys-456' of ThiI and onto 'Cys-19' of TusA in transpersulfidation reactions.
  Evidence for the pathway: curator inference (PMID:10544286)
Member: Cysteine desulfuration protein SufE, gene sufE (b1679), UniProt P76194
  Location: Cytoplasm
  Function: Participates in cysteine desulfuration mediated by SufS. Cysteine desulfuration mobilizes sulfur from L-cysteine to yield L-alanine and constitutes an essential step in sulfur metabolism for biosynthesis of a variety of sulfur-containing biomolecules. Functions as a sulfur acceptor for SufS, by mediating the direct transfer of the sulfur atom from the S-sulfanylcysteine of SufS, an intermediate product of cysteine desulfuration process. Together with the SufBCD complex, it thereby enhances up to 50-fold, the cysteine desulfurase activity of SufS. Component of the suf operon, which is activated and required under specific conditions such as oxidative stress and iron limitation. Does not affect the selenocysteine lyase activity of SufS.
Member: Cysteine desulfurase, gene sufS (b1680), UniProt P77444, EC 2.8.1.7, 3.13.1.-, 4.4.1.16
  (sulfur carrier)-H + L-cysteine = (sulfur carrier)-SH + L-alanine [RHEA:43892] PMID:10329673
  L-selenocysteine + AH2 = hydrogenselenide + L-alanine + A + H(+) [RHEA:11632] PMID:10329673
  3-sulfino-L-alanine + H2O = sulfite + L-alanine + H(+) [RHEA:28278] PMID:10329673
  Cofactors: pyridoxal 5'-phosphate
  Regulation: Displays a strong preference for selenocysteine as a substrate in vitro and is only very slightly active using cysteine. The interactions with SufE and the SufBCD complex act synergistically to enhance, up to 50-fold, its cysteine desulfurase activity.
  Location: Cytoplasm
  Function: Cysteine desulfurases mobilize the sulfur from L-cysteine to yield L-alanine, an essential step in sulfur metabolism for biosynthesis of a variety of sulfur-containing biomolecules. Component of the suf operon, which is activated and required under specific conditions such as oxidative stress and iron limitation. Acts as a potent selenocysteine lyase in vitro, that mobilizes selenium from L-selenocysteine. Selenocysteine lyase activity is however unsure in vivo. Can also desulfinate L-cysteine sulfinate (3-sulfino-L-alanine).

Pathway: iron-sulfur cluster biosynthesis (cofactor biosynthesis) in Escherichia coli (strain K12).
